Organism: Arabidopsis thaliana
Assembly: Heterodimer

Components:
- EFR (LRR receptor-like serine/threonine-protein kinase EFR, UniProt C0LGT6), 1 copy
- BAK1 (BRASSINOSTEROID INSENSITIVE 1-associated receptor kinase 1, UniProt Q94F62), 1 copy

EC: 2.7.10.1, 2.7.11.1
Rhea reactions: RHEA:17989, RHEA:46608, RHEA:10596
Evidence: physical interaction evidence used in manual assertion (ECO:0000353); intact:EBI-16096003
References: PMID 24625928, PMID 29649442, PMID 32047048

Complex: BAK1-EFR, immune response complex
Complex Portal accession: CPX-26778
Also called: Pattern recognition receptor complex

Functions as a pattern recognition receptor for EF-Tu, the conserved N-terminal 18-amino-acid epitope (elf18) of bacterial elongation factor Tu, in Arabidopsis thaliana. Immediately upon ligand binding, EFR initiates antibacterial pattern-triggered immunity by recruiting the co-receptor kinase BAK1 to form a ligand-induced heteromeric receptor complex. Activation of the EFR-BAK1 complex promotes phosphorylation-dependent signalling events, including recruitment and activation of receptor-like cytoplasmic kinases such as BIK1 (O48814), leading to downstream MAP kinase activation, reactive oxygen species production, calcium influx, and transcriptional reprogramming of immune-responsive genes. Complex assembly is negatively regulated in the resting state by BIR2 (Q9LSI9) that limits BAK1 association. Acts as an upstream regulator of antibacterial innate immune signalling and contributes to enhanced disease resistance.

Properties: The PP2A holoenzyme complex dampens EFR-mediated defenses by limiting BAK1 phosphorylation.

Gene Ontology: transmembrane receptor protein tyrosine kinase activity (GO:0004714); transmembrane receptor protein serine/threonine kinase activity (GO:0004675); defense response to bacterium (GO:0042742); plasma membrane (GO:0005886); pattern recognition receptor activity (GO:0038187)